Fatty Acid Beta-Oxidation I (SMP0012062, PW012924)

Organism: Arabidopsis thaliana
Category: Metabolite Pathway / Metabolic

Summary:
Beta-oxidation is the catabolic process of the breakdown of fatty acid molecules in peroxisomes in plants to produce acetyl-CoA to enter the citric acid cycle. NADH is also produced by the pathway and is a co-enzyme in the electron transport chain. The pathway name is due to the fatty acid's beta carbon undergoing oxidation to a carbonyl group. Multiple different degradation routes exist and this is a core oxidation cycle. First, long-chain acyl-CoA synthetase 7 catalyzes the conversion of a 2,3,4-saturated fatty acid into a 2,3,4-saturated fatty acyl CoA. It requires a magnesium ion as a cofactor. This 2,3,4-saturated fatty acyl CoA then enters a cycle. Second, the predicted enzyme acyl-CoA oxidase (coloured orange in the image) is theorized to catalyze the conversion of a 2,3,4-saturated fatty acyl CoA into a trans-2-enoyl-CoA. Third, peroxisomal fatty acid beta-oxidation multifunctional protein AIM1 catalyzes the conversion of a trans-2-enoyl-CoA into a (3S)-3-hydroxyacyl-CoA. Fourth, peroxisomal fatty acid beta-oxidation multifunctional protein MFP2 catalyzes a reaction whereby a (3S)-3-hydroxyacyl-CoA is converted into a 3-oxoacyl-CoA. Fifth, OPC4-3-ketoacyl-CoA thiolase catalyzes the conversion of a 3-oxoacyl-CoA into a 2,3,4-saturated fatty acyl CoA.

Steps:
1. Coenzyme A + Adenosine triphosphate + a 2,3,4- saturated fatty acid => Pyrophosphate + Adenosine monophosphate + a 2,3,4-saturated fatty acyl CoA; catalysed by long-chain acyl-CoA synthetase 7 (LACS7); EC 6.2.1.3; in Peroxisome
2. Oxygen + a 2,3,4-saturated fatty acyl CoA => Hydrogen peroxide + a trans-2-enoyl-CoA; catalysed by acyl-CoA oxidase (?); EC 1.3.3.6; in Peroxisome
3. Water + a trans-2-enoyl-CoA => (3S)-3-hydroxyacyl-CoA; catalysed by peroxisomal fatty acid beta-oxidation multifunctional protein A1M1 (AIM1); EC 4.2.1.17; in Peroxisome
4. (3S)-3-hydroxyacyl-CoA + NAD => NADH + Hydrogen Ion + a 3-oxoacyl-CoA; catalysed by Peroxisomal fatty acid beta-oxidation multifunctional protein MFP2 (MFP2); EC 1.1.1.35; in Peroxisome
5. Acetyl-CoA + a 3-oxoacyl-CoA => Coenzyme A + a 2,3,4-saturated fatty acyl CoA; catalysed by OPC4-3-ketoacyl-CoA thiolase (PKT3); EC 2.3.1.16; in Peroxisome

Proteins:
peroxisomal fatty acid beta-oxidation multifunctional protein A1M1 (AIM1, Q9ZPI6); OPC4-3-ketoacyl-CoA thiolase (PKT3, Q56WD9); acyl-CoA oxidase (?, Z0Z000); long-chain acyl-CoA synthetase 7 (LACS7, Q8LKS5); Peroxisomal fatty acid beta-oxidation multifunctional protein MFP2 (MFP2, Q9ZPI5)

Metabolites:
(3S)-3-hydroxyacyl-CoA; Acetyl-CoA; Adenosine monophosphate; Adenosine triphosphate; Coenzyme A; Hydrogen Ion; Hydrogen peroxide; NAD; NADH; Oxygen; Pyrophosphate; Water; a 2,3,4- saturated fatty acid; a 2,3,4-saturated fatty acyl CoA; a 3-oxoacyl-CoA; a trans-2-enoyl-CoA

References:
PMID 15743450, PMID 12366803, PMID 11696182, PMID 12177484, PMID 11130714, PMID 27862469, PMID 10521521